EC 1.14.14.154: sterol 14alpha-demethylase (BRENDA) (part 4 of 8)
Reaction: a 14alpha-formylsteroid + [reduced NADPH-hemoprotein reductase] + O2 = a DELTA14-steroid + formate + [oxidized NADPH-hemoprotein reductase] + H2O

Giner, J.L.; Zhao, H.; Amit, Z.; Kaneshiro, E.S. Sterol composition of Pneumocystis jirovecii with blocked 14alpha-demethylase activity (2004), J. Eukaryot. Microbiol., 51, 634-643.
Organisms: Pneumocystis jirovecii
Protein: 28 different species isolated from human lung
Natural substrates and products: sterol composition of different species isolated from human lung, two distinct sterol compositional phenotypes occur, one, the wild-type, is characterized by DELTA7 C28- and C24 24-alkylsterols with only low proportions of higher molecular mass components, the other type, a mutant with 14alpha-demethylase deficiency, is dominated by high C31 and C32 24-alkylsterols, especially pneumocysterol, NMR sterol analysis, overview
Specific activity: wild-type and enzyme-deficient mutant sterol composition, overview
Variants: sterol composition of different species isolated from human lung, two distinct sterol compositional phenotypes occur, one, the wild-type, is characterized by DELTA7 C28- and C24 24-alkylsterols with only low proportions of higher molecular mass components, the other type, a mutant with 14alpha-demethylase deficiency, is dominated by high C31 and C32 24-alkylsterols, especially pneumocysterol, NMR sterol analysis, overview
Names used: 14alpha-demethylase; C- I4 demethylase

Hankins, E.G.; Gillespie, J.R.; Aikenhead, K.; Buckner, F.S. Upregulation of sterol C14-demethylase expression in Trypanosoma cruzi treated with sterol biosynthesis inhibitors (2005), Mol. Biochem. Parasitol., 144, 68-75.
Organisms: Trypanosoma cruzi
Natural substrates and products: the organism can specifically regulate gene expression, e.g. for the sterol C14-demethylase, in response to derangements in its cellular functions
Activators (+): the lanosterol synthase inhibitor terbinafine and inhibition of squalene epoxidase and lanosterol synthase induce the transcription and translation of the enzyme about 7-12fold, upregulation is mediated through the 3'-untranslated region of the gene
Cloning: expression of His6-tagged enzyme in Escherichia coli strain BL21(DE3), usage of the luciferase expression system
Purification: recombinant His6-tagged enzyme from Escherichia coli strain BL21(DE3) by nickel affinity chromatography
Names used: sterol C14-demethylase

O'Brien, M.; Chantha, S.C.; Rahier, A.; Matton, D.P. Lipid signaling in plants. Cloning and expression analysis of the obtusifoliol 14alpha-demethylase from Solanum chacoense Bitt., a pollination- and fertilization-induced gene with both obtusifoliol and lanosterol demethylase activity (2005), Plant Physiol., 139, 734-749.
Organisms: Solanum chacoense
Protein: Cyp51 (Q673E9) (gene CYP51)
Natural substrates and products: lanosterol + [reduced NADPH-hemoprotein reductase] + O2 -> 4,4-dimethylzymosterol + formate + [oxidized NADPH-hemoprotein reductase] + H2O; obtusifoliol + [reduced NADPH-hemoprotein reductase] + O2 -> 4alpha-methyl-5alpha-ergost-8,14,24(28)-trien-3beta-ol + formate + [oxidized NADPH-hemoprotein reductase] + H2O (the enzyme is involved in biosynthesis of sitosterol and brassinosteroids, pathways overview)
Substrates and products: obtusifoliol + [reduced NADPH-hemoprotein reductase] + O2 -> 4alpha-methyl-5alpha-ergost-8,14,24(28)-trien-3beta-ol + formate + [oxidized NADPH-hemoprotein reductase] + H2O
Localisation: membrane
Source tissue: leaf (mature, weak enzyme expression); tissue- and development-specific expression pattern, in situ hybridization, no enzyme expression in stems, petals, stamens, pollen, and in-vitro-grown pollen tubes, overview, enzyme expression is regulated both by pollination and by fertilization; pistil (ovules and ovaries without pericarp, transient increase in enzyme expression around 72 h postpollination pistils, weak enzyme expression in unpollinated pistils on the day of anthesis); root (weak enzyme expression)
Subunits: x * 55200, amino acid sequence caculation
Molecular weight: 55200 Da (x * 55200, amino acid sequence caculation)
pI: 8.7 (amino acid sequence caculation)
Cloning: gene CYP51, DNA and amino acid sequence determination and analysis, sequence comparison, expression in Saccharomyces cerevisiae, functional complementation of the DELTAerg11 enzyme deficient yeast mutant strain to 81% cell viability
Names used: CYP51G1; lanosterol demethylase; obtusifoliol 14alpha-demethylase; sterol 14alpha-demethylase

Troesken, E.R.; Adamska, M.; Arand, M.; Zarn, J.A.; Patten, C.; Voelkel, W.; Lutz, W.K. Comparison of lanosterol-14 alpha-demethylase (CYP51) of human and Candida albicans for inhibition by different antifungal azoles (2006), Toxicology, 228, 24-32.
Organisms: Candida albicans, Homo sapiens
Natural substrates and products: lanosterol + [reduced NADPH-hemoprotein reductase] + O2 -> ? (product: production of follicular fluid-meiosis activating steroid by lanosterol demethylation) [Homo sapiens, Candida albicans]; enzyme inhibition may result in endocrine disruption since follicular fluid-meiosis activating steroid, the direct product of lanosterol demethylation, is involved in the control of meiosis [Homo sapiens]
Metals and ions: Mg2+ [Homo sapiens]
Inhibitors (-): bifonazole (IC50: 300 nM) [Candida albicans]; bifonazole (IC50: 0.0008 mM) [Homo sapiens]; bitertanol (IC50: 59 nM) [Candida albicans]; bitertanol (IC50: 0.0013 mM) [Homo sapiens]; clotrimazole (IC50: 91 nM) [Candida albicans]; clotrimazole (IC50: 0.0009 mM) [Homo sapiens]; cyproconazole (IC50: 100 nM) [Candida albicans]; cyproconazole (IC50: 0.0228 mM) [Homo sapiens]; epoxiconazole (IC50: 220 nM) [Candida albicans]; epoxiconazole (IC50: 0.0020 mM) [Homo sapiens]; fadrozole (IC50: 0.0322 mM, above) [Candida albicans]; fadrozole (IC50: 0.10 mM, above) [Homo sapiens]; fluconazole (IC50: 51 nM, above) [Candida albicans]; fluconazole (IC50: 0.030 mM, above) [Homo sapiens]; flusilazole (IC50: 85 nM) [Candida albicans]; flusilazole (IC50: 0.0034 mM) [Homo sapiens]; hexaconazole (IC50: 66 nM) [Candida albicans]; hexaconazole (IC50: 0.0156 mM) [Homo sapiens]; imazalil (IC50: 82 nM) [Candida albicans]; imazalil (IC50: 0.0361 mM) [Homo sapiens]; itraconazole (IC50: 39 nM) [Candida albicans]; itraconazole (IC50: 0.030 mM) [Homo sapiens]; ketoconazole (IC50: 64 nM) [Candida albicans]; ketoconazole (IC50: 0.0004 mM) [Homo sapiens]; letrozole (IC50: 0.0133 mM, above) [Candida albicans]; letrozole (IC50: 0.10 mM, above) [Homo sapiens]; miconazole (IC50: 72 nM) [Candida albicans]; miconazole (IC50: 0.00006 mM) [Homo sapiens]; inhibitory potency of fungicides, antifungal drugs, and cytostatic drugs, overview [Candida albicans, Homo sapiens]; myclobutanil (IC50: 140 nM) [Candida albicans]; myclobutanil (IC50: 0.0290 mM) [Homo sapiens]; penconazole (IC50: 76 nM) [Candida albicans]; penconazole (IC50: 0.0193 mM) [Homo sapiens]; Prochloraz (IC50: 98 nM) [Candida albicans]; Prochloraz (IC50: 0.0050 mM) [Homo sapiens]; Propiconazole (IC50: 150 nM) [Candida albicans]; Propiconazole (IC50: 0.0083 mM) [Homo sapiens]; tebuconazole (IC50: 350 nM) [Candida albicans]; tebuconazole (IC50: 0.0036 mM) [Homo sapiens]; triadimefon (IC50: 130 nM) [Candida albicans]; triadimefon (IC50: 0.010 mM) [Homo sapiens]; triadimenol (IC50: 330 nM) [Candida albicans]; triadimenol (IC50: 0.0372 mM) [Homo sapiens]
IC50: 0.0000091 mM for clotrimazole (IC50: 91 nM) [Candida albicans]; 0.000039 mM for itraconazole (IC50: 39 nM) [Candida albicans]; 0.000051 mM for fluconazole (IC50: 51 nM, above) [Candida albicans]; 0.000059 mM for bitertanol (IC50: 59 nM) [Candida albicans]; 0.00006 mM for miconazole (IC50: 0.00006 mM) [Homo sapiens]; 0.000064 mM for ketoconazole (IC50: 64 nM) [Candida albicans]; 0.000066 mM for hexaconazole (IC50: 66 nM) [Candida albicans]; 0.000072 mM for miconazole (IC50: 72 nM) [Candida albicans]; 0.000076 mM for penconazole (IC50: 76 nM) [Candida albicans]; 0.000082 mM for imazalil (IC50: 82 nM) [Candida albicans]; 0.000085 mM for flusilazole (IC50: 85 nM) [Candida albicans]; 0.000098 mM for Prochloraz (IC50: 98 nM) [Candida albicans]; 0.0001 mM for cyproconazole (IC50: 100 nM) [Candida albicans]; 0.00013 mM for triadimefon (IC50: 130 nM) [Candida albicans]; 0.00014 mM for myclobutanil (IC50: 140 nM) [Candida albicans]; 0.00015 mM for Propiconazole (IC50: 150 nM) [Candida albicans]; 0.00022 mM for epoxiconazole (IC50: 220 nM) [Candida albicans]; 0.0003 mM for bifonazole (IC50: 300 nM) [Candida albicans]; 0.00033 mM for triadimenol (IC50: 330 nM) [Candida albicans]; 0.00035 mM for tebuconazole (IC50: 350 nM) [Candida albicans]; 0.0004 mM for ketoconazole (IC50: 0.0004 mM) [Homo sapiens]; 0.0008 mM for bifonazole (IC50: 0.0008 mM) [Homo sapiens]; 0.0009 mM for clotrimazole (IC50: 0.0009 mM) [Homo sapiens]; 0.0013 mM for bitertanol (IC50: 0.0013 mM) [Homo sapiens]; 0.002 mM for epoxiconazole (IC50: 0.0020 mM) [Homo sapiens]; 0.0034 mM for flusilazole (IC50: 0.0034 mM) [Homo sapiens]; 0.0036 mM for tebuconazole (IC50: 0.0036 mM) [Homo sapiens]; 0.005 mM for Prochloraz (IC50: 0.0050 mM) [Homo sapiens]; 0.0083 mM for Propiconazole (IC50: 0.0083 mM) [Homo sapiens]; 0.01 mM for triadimefon (IC50: 0.010 mM) [Homo sapiens]; 0.0133 mM for letrozole (IC50: 0.0133 mM, above) [Candida albicans]; 0.0156 mM for hexaconazole (IC50: 0.0156 mM) [Homo sapiens]; 0.0193 mM for penconazole (IC50: 0.0193 mM) [Homo sapiens]; 0.0228 mM for cyproconazole (IC50: 0.0228 mM) [Homo sapiens]; 0.029 mM for myclobutanil (IC50: 0.0290 mM) [Homo sapiens]; 0.03 mM for itraconazole (IC50: 0.030 mM) [Homo sapiens]; 0.03 mM for fluconazole (IC50: 0.030 mM, above) [Homo sapiens]; 0.0322 mM for fadrozole (IC50: 0.0322 mM, above) [Candida albicans]; 0.0361 mM for imazalil (IC50: 0.0361 mM) [Homo sapiens]; 0.0372 mM for triadimenol (IC50: 0.0372 mM) [Homo sapiens]; 0.1 mM for fadrozole (IC50: 0.10 mM, above) [Homo sapiens]; 0.1 mM for letrozole (IC50: 0.10 mM, above) [Homo sapiens]
KM: 0.0017 mM for lanosterol (pH 7.4, 37°C) [Homo sapiens]; 0.0074 mM for lanosterol (pH 7.4, 37°C) [Candida albicans]
pH optimum: 7.4 (assay at) [Homo sapiens, Candida albicans]
Temperature optimum: 37 °C (assay at) [Homo sapiens, Candida albicans]
Cloning: expression in Spodoptera frugiperda Sf9 cell membranes under control of the p10 promoter using the baculovirus transfection system [Candida albicans]
Names used: CYP51 [Homo sapiens, Candida albicans]; lanosterol-14alpha-demethylase [Homo sapiens, Candida albicans]

Podust, L.M.; von Kries, J.P.; Eddine, A.N.; Kim, Y.; Yermalitskaya, L.V.; Kuehne, R.; Ouellet, H.; Warrier, T.; Altekoester, M.; Lee, J.S.; Rademann, J.; Oschkinat, H.; Kaufmann, S.H.; Waterman, M.R. Small-molecule scaffolds for CYP51 inhibitors identified by high-throughput screening and defined by X-ray crystallography (2007), Antimicrob. Agents Chemother., 51, 3915-3923.
Organisms: Mycobacterium tuberculosis, Mycobacterium tuberculosis H37Rv
Protein: cyp51 (P9WPP9) [Mycobacterium tuberculosis, Mycobacterium tuberculosis H37Rv]
Natural substrates and products: CYP51 is a major checkpoint in membrane sterol biosynthesis, is a key target for fungal antibiotic therapy [Mycobacterium tuberculosis, Mycobacterium tuberculosis H37Rv]
Cofactors: cytochrome P450 (a cytochrome P450 enzyme) [Mycobacterium tuberculosis]
Metals and ions: Fe2+ (a cytochrome P450 enzyme, non-heme iron) [Mycobacterium tuberculosis]
Inhibitors (-): 2-(benzo[d]-2,1,3-thiadiazole-4-sulfonyl)-2-amino-2-phenyl-N-(pyridinyl-4)-acetamide (binding structure, overview) [Mycobacterium tuberculosis]; alpha-ethyl-N-4-pyridinyl-benzeneacetamide (binds to the non-heme iron, binding structure involving residues H259 and Y76, overview) [Mycobacterium tuberculosis]; specific inhibitor screening [Mycobacterium tuberculosis]
Localisation: membrane [Mycobacterium tuberculosis]
Variants: C37L/C442A (site-directed mutagenesis, structure determination) [Mycobacterium tuberculosis]
Crystal structure: recombinant mutant C37L/C442A in complex with alpha-ethyl-N-4-pyridinyl-benzeneacetamide, protein is mixed with a ligand dissolved in DMSO at a 100 mM concentration to obtain a final protein concentration of 0.2 mM and a final ligand concentration of 1 to 5 mM, 15-30% PEG 4000, 2-12% isopropanol, 0.1 M HEPES, pH 7.5, X-ray diffraction at 1.53 A resolution [Mycobacterium tuberculosis]
Application: drug development (CYP51 is a key target for fungal antibiotic therapy) [Mycobacterium tuberculosis]; pharmacology (CYP51 is a key target for fungal antibiotic therapy) [Mycobacterium tuberculosis]
Names used: CYP51 [Mycobacterium tuberculosis]; sterol 14alpha-demethylase [Mycobacterium tuberculosis]

Luo, C.X.; Schnabel, G. The cytochrome P450 lanosterol 14alpha-demethylase gene is a demethylation inhibitor fungicide resistance determinant in Monilinia fructicola field isolates from Georgia (2008), Appl. Environ. Microbiol., 74, 359-366.
Organisms: Monilinia fructicola
Protein: CYP51 (A7LM25) (fragment; field isolates from Georgia, which are demethylation inhibitor fungicides-sensitive or demethylation inhibitor fungicides-resistant, gene CYP51)
Natural substrates and products: the enzyme is a demethylation inhibitor fungicide resistance determinant in Monilinia fructicola field isolates
Activators (+): effects of demethylation inhibitor fungicides on enzyme gene expression, resistamce occurs, but some are inductive, overview
Source tissue: CYP51 shows constitutive expression
Cloning: gene CYP51, DNA and amino acid sequence determination and analysis, gene copy numbers and silent nucleotide variations in the coding region of the MfCYP51 gene from different isolates, expression analysis, overview
Names used: CYP51; cytochrome P450 lanosterol 14alpha-demethylase

Seliskar, M.; Kosir, R.; Rozman, D. Expression of microsomal lanosterol 14alpha-demethylase (CYP51) in an engineered soluble monomeric form (2008), Biochem. Biophys. Res. Commun., 371, 855-859.
Organisms: Bos taurus
Protein: CYP51A1 (Q4PJW3)
Natural substrates and products: lanosterol + [reduced NADPH-hemoprotein reductase] + O2 -> 4,4-dimethyl-5alpha-cholesta-8,14,24-trien-3beta-ol + formate + [oxidized NADPH-hemoprotein reductase] + H2O
Cofactors: cytochrome P450 (a cytochrome P450 enzyme)
Metals and ions: Fe2+ (a cytochrome P450 enzyme); Mg2+
Inhibitors (-): ketoconazole
Specific activity: 0.00756 µmol/min/mg (purified recombinant truncated, soluble, monomeric enzyme)
Localisation: endoplasmic reticulum membrane; microsome
Variants: construction of a soluble, monomeric enzyme, two variants of bovine CYP51 with different truncations and modifications in their Nterminal membrane-spanning domains, overview
Subunits: monomer (1 * 44000, CYP51 mutant variant 1, 2 * 50000, CYP mutant variant 2)
Molecular weight: 44000 Da (CYP51 mutant variant 1, gel filtration); 50000 Da (CYP51 mutant variant 2, gel filtration)
pH optimum: 7.4 (assay at)
Cloning: expression of CYP51 mutant soluble, monomeric enzymes in Escherichia coli
Purification: recombinant soluble, monomeric CYP51 truncation mutants from Escherichia coli in a procedure comprising several steps, overview
Names used: CYP51; lanosterol 14alpha-demethylase

Shumyantseva, V.V.; Bulko, T.V.; Kuznetsova, G.P.; Lisitsa, A.V.; Ponomarenko, E.A.; Karuzina, I.I.; Archakov, A.I. Electrochemical reduction of sterol-14alpha-demethylase from Mycobacterium tuberculosis (CYP51b1) (2007), Biochemistry (Moscow), 72, 658-663.
Organisms: Mycobacterium tuberculosis
Natural substrates and products: lanosterol + O2 + NADPH + H+ -> 4,4-dimethyl-5alpha-cholesta-8,14,24-triene-3beta-ol + formate + NADP+ + H2O
Cofactors: cytochrome P450 (a cytochrome P450 enzyme)
Metals and ions: Fe2+ (a cytochrome P450 enzyme)
Inhibitors (-): ketoconazole
Variants: direct electron transfer is measured between CYP51 and graphite screen-printed electrodes modified with gold nanoparticles and with the membrane-like synthetic surfactant didodecyl dimethylammonium bromide, determination of the formal potential of the Fe3+/Fe2+ pair, detailed overview, lanosterol addition to the oxygenated solution causes a concentration-dependent increase in the reduction current in voltammetric and amperometric experiments
Names used: CYP51; CYP51b1; sterol-14alpha-demethylase

Chen, S.H.; Sheng, C.Q.; Xu, X.H.; Jiang, Y.Y.; Zhang, W.N.; He, C. Identification of Y118 amino acid residue in Candida albicans sterol 14alpha-demethylase associated with the enzyme activity and selective antifungal activity of azole analogues (2007), Biol. Pharm. Bull., 30, 1246-1253.
Organisms: Candida albicans
Cofactors: cytochrome (a cytochrome P450 enzyme)
Metals and ions: Fe2+ (a cytochrome P450 enzyme)
Inhibitors (-): fluconazole
Localisation: microsome
Variants: Y118A (site-directed mutagenesis, the mutant shows reduced actalytic activity an reduced azole susceptibility compared to the wild-type enzyme); Y118F (site-directed mutagenesis, the mutant shows reduced actalytic activity an reduced azole susceptibility compared to the wild-type enzyme); Y118T (site-directed mutagenesis, the mutant shows reduced actalytic activity an reduced azole susceptibility compared to the wild-type enzyme)
pH optimum: 7.4 (assay at)
Temperature optimum: 30 °C (assay at)
Cloning: expression of wild-type and mutant enzymes in Saccharomyces cerevisiae
Names used: CACYP51; sterol 14alpha-demethylase; sterol 14alpha-demethylase P450

Korosec, T.; Acimovic, J.; Seliskar, M.; Kocjan, D.; Tacer, K.F.; Rozman, D.; Urleb, U. Novel cholesterol biosynthesis inhibitors targeting human lanosterol 14alpha-demethylase (CYP51) (2008), Bioorg. Med. Chem., 16, 209-221.
Organisms: Homo sapiens
Natural substrates and products: 24,25-dihydrolanosterol + [reduced NADPH-hemoprotein reductase] + O2 -> (3beta,5alpha)-4,4-dimethylcholesta-8,14-dien-3-ol + formate + [oxidized NADPH-hemoprotein reductase] + H2O; lanosterol + [reduced NADPH-hemoprotein reductase] + O2 -> 4,4-dimethyl-5alpha-cholesta-8,14,24-trien-3beta-ol + formate + [oxidized NADPH-hemoprotein reductase] + H2O; the enzyme catalyzes a step in the cholesterol biosynthesis via the mevalonate pathway, overview
Substrates and products: structure-activity relationship study of enzyme-ligand binding, pyridine binds within the heme binding pocket in an analogy with azoles, overview
Cofactors: cytochrome P450 (a cytochrome P450 enzyme)
Metals and ions: Fe2+ (a cytochrome P450 enzyme)
Inhibitors (-): 1-(phenethyl(propyl)amino)-3-(pyridin-3-yloxy)propan-2-ol; 2-(2-(naphthalen-2-yl)ethyl](propyl)amino]-1-(pyridin-3-yl)ethanol dihydrobromide; 2-(2-chlorophenethyl(propyl)amino)-1-(pyridin-4-yl)ethanol dihydrobromide; 2-(3,4-dichlorophenethyl(methyl)amino)-1-(pyridin-3-yl)ethanol dihydrobromide; 2-(3,4-dichlorophenethyl(methyl)amino)-1-(pyridin-4-yl)ethanol dihydrobromide; 2-(3,4-dichlorophenethyl(propyl)amino)-1-(4-methylpyridin-2-yl)ethanol dihydrobromide; 2-(3,4-dichlorophenethyl(propyl)amino)-1-(pyridin-3-yl)ethanol dihydrobromide; 2-(3,4-dichlorophenethyl(propyl)amino)-1-phenylethanol; 2-(3,4-difluorophenethyl(propyl)amino)-1-(pyridin-3-yl)ethanol dihydrobromide; 2-(3,4-dimethoxyphenethyl(propyl)amino)-1-(pyridin-3-yl)ethanol dihydrobromide; 2-(4-chlorophenethyl(propyl)amino)-1-(pyridin-4-yl)ethanol dihydrobromide; 2-(4-nitrophenethyl(propyl)amino)-1-(pyridin-3-yl)ethanol dihydrobromide; 2-(phenethyl(propyl)amino)-1-(pyridin-3-yl) ethanol dihydrobromide; 2-(propyl(2-(trifluoromethyl)phenethyl)amino)-1-(pyridin-3-yl)ethanol dihydrobromide; 2-(propyl(4-(trifluoromethyl)phenethyl)amino)-1-(pyridin-3-yl)ethanol dihydrobromide; 2-{propyl[2-(pyridin-3-yl)ethyl]amino}-1-(pyridin-3-yl)ethanol; 4-(2-(2-hydroxy-2-(pyridin-3-yl)ethyl)(propyl)amino)ethylbenzene-1,2-diol dihydrobromide; fluconazole; ketoconazole; structureactivity relationship study of enzyme-ligand binding, pyridine binds within the heme binding pocket in an analogy with azoles, overview
Localisation: endoplasmic reticulum
Source tissue: Hep-G2 cell
Application: drug development (CYP51 is a potential anticholesterolemic drug target)
Names used: CYP51; lanosterol 14alpha-demethylase

Zhao, L.; Liu, D.; Zhang, Q.; Zhang, S.; Wan, J.; Xiao, W. Expression and homology modeling of sterol 14alpha-demethylase from Penicillium digitatum (2007), FEMS Microbiol. Lett., 277, 37-43.
Organisms: Penicillium digitatum
Protein: cyp51 (A1XG20)
Natural substrates and products: CYP51 is one of the key enzymes of sterol biosynthesis in biological kingdoms and is a prime target of antifungal drugs
Cofactors: cytochrome P450 (a cytochrome P450 enzyme); heme
Metals and ions: Fe2+ (a cytochrome P450 enzyme, heme iron)
Inhibitors (-): diniconazole (homology modeling and docking model)
Localisation: microsome
Variants: determination of four naturally occuring polymorphisms or mutation in the CYP51 sequence, overview
Subunits: x * 59000, recombinant enzyme, SDS-PAGE; structure homology modeling and docking model
Molecular weight: 59000 Da (x * 59000, recombinant enzyme, SDS-PAGE)
pH optimum: 7.2 (assay at)
Temperature optimum: 25 °C (assay at)
Cloning: gene CYP51, DNA and amino acid sequence determination and analysis, sequence comparison, expression of His-tagged enzyme in Escherichia coli strain BL21 (DE3)
Purification: recombinant His-tagged enzyme from Escherichia coli strain BL21 (DE3) by nickel affinity chromatography
Application: drug development (CYP51 is a prime target of antifungal drugs)
Names used: CYP51; sterol 14alpha-demethylase

Eddine, A.N.; von Kries, J.P.; Podust, M.V.; Warrier, T.; Kaufmann, S.H.; Podust, L.M. X-ray structure of 4,4-dihydroxybenzophenone mimicking sterol substrate in the active site of sterol 14alpha-demethylase (CYP51) (2008), J. Biol. Chem., 283, 15152-15159.
Organisms: Mycobacterium tuberculosis, Mycobacterium tuberculosis H37Rv
Protein: cyp51 (P9WPP9) [Mycobacterium tuberculosis, Mycobacterium tuberculosis H37Rv]
Natural substrates and products: 24,25-dihydrolanosterol + [reduced NADPH-hemoprotein reductase] + O2 -> (3beta,5alpha)-4,4-dimethylcholesta-8,14-dien-3-ol + formate + [oxidized NADPH-hemoprotein reductase] + H2O [Mycobacterium tuberculosis, Mycobacterium tuberculosis H37Rv]; eburicol + [reduced NADPH-hemoprotein reductase] + O2 -> ? [Mycobacterium tuberculosis, Mycobacterium tuberculosis H37Rv]; lanosterol + [reduced NADPH-hemoprotein reductase] + O2 -> 4,4-dimethyl-5alpha-cholesta-8,14,24-trien-3beta-ol + formate + [oxidized NADPH-hemoprotein reductase] + H2O [Mycobacterium tuberculosis, Mycobacterium tuberculosis H37Rv]; obtusifoliol + [reduced NADPH-hemoprotein reductase] + O2 -> 4alpha-methyl-5alpha-ergosta-8,14,24(28)-trien-3beta-ol + formate + [oxidized NADPH-hemoprotein reductase] + H2O [Mycobacterium tuberculosis, Mycobacterium tuberculosis H37Rv]
Substrates and products: lanosterol + O2 + NADPH + H+ -> 4,4-dimethyl-5alpha-cholesta-8,14,24-triene-3beta-ol + formate + NADP+ + H2O [Mycobacterium tuberculosis, Mycobacterium tuberculosis H37Rv]
Cofactors: cytochrome P450 (a cytochrome P450 enzyme) [Mycobacterium tuberculosis]
Metals and ions: Fe2+ (a cytochrome P450 enzyme) [Mycobacterium tuberculosis]; divalent metal ion is required for the catalytic reaction [Mycobacterium tuberculosis]
Inhibitors (-): 11-ketoestrone (type I binding mechanism) [Mycobacterium tuberculosis]; 2,7-dihydroxy-9-fluorenone (type I binding mechanism) [Mycobacterium tuberculosis]; 4,4'-dihydroxybenzophenone (binds at the active site via a type I mechanism targeting the flexible region, binding structure and kinetics, overview) [Mycobacterium tuberculosis]; estriol (a substrate analogue) [Mycobacterium tuberculosis]; fluconazole (a clinical drug) [Mycobacterium tuberculosis]
Subunits: three-dimensional modeling [Mycobacterium tuberculosis]
pH optimum: 7.5 (assay at) [Mycobacterium tuberculosis]
Temperature optimum: 37 °C (assay at) [Mycobacterium tuberculosis]
Crystal structure: CYP51 in complex with 4,4'-dihydroxybenzophenone, enzyme in 20 mM Tris-HCl, pH 7.5, 200 mM NaCl, and 0.5 mM EDTA, is mixed with 4,4'-dihydroxybenzophenone, which is dissolved in Me2SO at 100 mM stock concentration, to final concentrations of 0.2 mM for protein and ligand resulting in needle-like crystals, larger crystals are obtained by hanging drop vapor diffusion method from 1.2 M lithium sulfate, 0.1 M HEPES, pH 7.5, and 2% isopropyl alcohol, cryoprotection by 20% glycerol, X-ray diffraction structure determination and analysis at 1.95 A resolution [Mycobacterium tuberculosis]
Application: drug development (the enzyme is a primary target in treatment of fungal infections in organisms ranging from humans to plants, and development of more potent and selective CYP51 inhibitors is an important biological objective) [Mycobacterium tuberculosis]
Names used: CYP51 [Mycobacterium tuberculosis]; sterol 14alpha-demethylase [Mycobacterium tuberculosis]

Ning, G.; Ouyang, H.; Wang, S.; Chen, X.; Xu, B.; Yang, J.; Zhang, H.; Zhang, M.; Xia, G. 3,5-cyclic adenosine monophosphate response element binding protein up-regulated cytochrome P450 lanosterol 14alpha-demethylase expression involved in follicle-stimulating hormone-induced mouse oocyte maturation (2008), Mol. Endocrinol., 22, 1682-1694.
Organisms: Mus musculus
Natural substrates and products: lanosterol + [reduced NADPH-hemoprotein reductase] + O2 -> 4,4-dimethyl-5alpha-cholesta-8,14,24-trien-3beta-ol + formate + [oxidized NADPH-hemoprotein reductase] + H2O; the enzyme is involved in follicle-stimulating hormone-induced mouse oocyte maturation and follicle-stimulating hormone-induced oocyte meiotic resumption, regulation, overview. The enzyme is involved in CREB phosphorylation
Cofactors: cytochrome P450 (a cytochrome P450 enzyme)
Metals and ions: Fe2+ (a cytochrome P450 enzyme)
Activators (+): 3,5-cyclic adenosine monophosphate response element binding protein and follicle stimulating hormone, FSH. Up-regulate the enzyme expression during or before oocyte meturation, respectively. FSH includes via MAPK activation, overview
Inhibitors (-): KG-501 (the enzyme can be rescued by progesterone); RS21607 (specific inhibition of CYP51, the enzyme can be rescued by progesterone)
KM: kinetics, overview
Localisation: microsome
Source tissue: oocyte; ovarian cumulus cell
Names used: cytochrome P450 lanosterol 14alpha-demethylase

Fraaije, B.A.; Cools, H.J.; Kim, S.; Motteram, J.; Clark, W.S.; Lucas, J.A. A novel substitution 1381V in the sterol 14alpha-demethylase (CYP51) of Mycosphaerella graminicola is differentially selected by azole fungicides (2007), Mol. Plant Pathol., 8, 245-254.
Organisms: Zymoseptoria tritici
Inhibitors (-): azoxystrobin; difenoconazole (an azole inhibitor); EC50 values, structure-function relationship of enzyme and inhibitor interactions, overview; tebuconazole (an azole inhibitor)
Variants: G143A (a cytochrome b substitution mutation); I381V (naturally occuring mutation, the mutant shows reduced sensitivity to azole inhibitors); construction of a deletion mutant by deletion of codons 459 and 460, the mutant shows a continuous distribution of EC50 values across isolates with either I381 or V381, and has no measurable effect on azole sensitivity
Names used: CYP51; sterol 14alpha-demethylase

Buckner, F.S. Sterol 14-demethylase inhibitors for Trypanosoma cruzi infections (2008), Adv. Exp. Med. Biol., 625, 61-80.
Organisms: Candida albicans, Homo sapiens, Mycobacterium tuberculosis, Trypanosoma brucei, Trypanosoma cruzi
Protein: CYP51 (Q7Z1V1) (strains Tulahuen, Peru, Y, EP, CL, SC-28, Colombiana, Bertoldo, YuYu and VL-10) [Trypanosoma cruzi]
Substrates and products: lanosterol + [reduced NADPH-hemoprotein reductase] + O2 -> ? + [oxidized NADPH-hemoprotein reductase] + H2O (active site contains an isoleucine, lanosterol is the preferred substrate) [Trypanosoma cruzi]; obtusifoliol + [reduced NADPH-hemoprotein reductase] + O2 -> 4alpha-methyl-5alpha-ergosta-8,14,24(28)-trien-3beta-ol + formate + [oxidized NADPH-hemoprotein reductase] + H2O (presence of the large phenylalanine side chain in the active site seems to lead to preferred processing of obtusifoliol) [Trypanosoma brucei]
Metals and ions: Fe2+ (heme-iron in the active site) [Trypanosoma cruzi]
Inhibitors (-): 7-chloro-3-[(2R,3R)-3-(2,4-difluorophenyl)-3-hydroxy-4-(1H-1,2,4-triazol-1-yl)butan-2-yl]-4a,8a-dihydroquinazolin-4(3H)-one [Trypanosoma cruzi]; benznidazole [Trypanosoma cruzi]; D0870 [Trypanosoma cruzi]; econazole [Trypanosoma cruzi]; fluconazole [Trypanosoma cruzi]; itraconazole [Candida albicans, Homo sapiens, Trypanosoma cruzi]; ketoconazole [Candida albicans, Homo sapiens, Trypanosoma cruzi]; miconazole [Trypanosoma cruzi]; yeast cells are more sensitive to azole drugs than mammalian cells, yeast cells have lower P450 enzyme content and a higher IC50 value [Candida albicans]; azole antifungals have higher IC50 values against the human CYP51 than against that of Candida albicans by a factor of ca. 30 [Homo sapiens]; posaconazole [Trypanosoma cruzi]; ravuconazole [Trypanosoma cruzi]; TAK-187 [Trypanosoma cruzi]; voriconazole [Trypanosoma cruzi]
IC50: 0.0000001 mM for ravuconazole (strain EP or Y, intracellular amastigote, Vero cell as host cell) [Trypanosoma cruzi]; 0.00000025 mM for posaconazole (strain EP, intracellular amastigote, Vero cell as host cell) [Trypanosoma cruzi]; 0.0000003 mM for TAK-187 (strain EP or Y, intracellular amastigote, Vero cell as host cell) [Trypanosoma cruzi]; 0.0000005 mM for posaconazole (strain Tulahuen, intracellular amastigote) [Trypanosoma cruzi]; 0.000001 mM for 7-chloro-3-[(2R,3R)-3-(2,4-difluorophenyl)-3-hydroxy-4-(1H-1,2,4-triazol-1-yl)butan-2-yl]-4a,8a-dihydroquinazolin-4(3H)-one (strain EP or Y, intracellular amastigote, Vero cell as host cell) [Trypanosoma cruzi]; 0.000001 mM for ketoconazole (strain Tulahuen, intracellular amastigote) [Trypanosoma cruzi]; 0.000001 mM for itraconazole (strain Tulahuen, intracellular amastigote) [Trypanosoma cruzi]; 0.000001 mM for ketoconazole (strain Y, intracellular amastigote, macrophage as host cell) [Trypanosoma cruzi]; 0.000002 mM for itraconazole (intracellular amastigote, macrophages as host cell) [Trypanosoma cruzi]; 0.000002 mM for ketoconazole (strain Y, intracellular amastigote, Vero cell as host cell) [Trypanosoma cruzi]; 0.000004 mM for voriconazole (strain Tulahuen, intracellular amastigote) [Trypanosoma cruzi]; 0.00001 mM for D0870 (intracellular amastigote, Vero cell as host cell) [Trypanosoma cruzi]; 0.00001 mM for ketoconazole (strain Peru, intracellular amastigote, macrophage as host cell) [Trypanosoma cruzi]; 0.000014 mM for posaconazole (strain EP, epimastigote) [Trypanosoma cruzi]; 0.00002 mM for miconazole (strain Tulahuen, intracellular amastigote) [Trypanosoma cruzi]; 0.0001 mM for D0870 (epimastigote) [Trypanosoma cruzi]; 0.0001 mM for ravuconazole (strain EP or Y, epimastigote) [Trypanosoma cruzi]; 0.0001 mM for ketoconazole (strain Y, epimastigote) [Trypanosoma cruzi]; 0.0002 mM for ketoconazole (strain Peru, epimastigote) [Trypanosoma cruzi]; 0.0005 mM for posaconazole (strain Tulahuen, murine 3T3 fibroblast as host cell) [Trypanosoma cruzi]; 0.001 mM for itraconazole (strain Tulahuen, murine 3T3 fibroblast as host cell) [Trypanosoma cruzi]; 0.0015 mM for benznidazole (strain Tulahuen, intracellular amastigote) [Trypanosoma cruzi]; 0.008 mM for fluconazole (strain Tulahuen, intracellular amastigote) [Trypanosoma cruzi]; 0.008 mM for fluconazole (strain Tulahuen, intracellular amastigote, murine 3T3 fibroblast as host cell) [Trypanosoma cruzi]; 0.01 mM for miconazole (strain Tulahuen, murine 3T3 fibroblast as host cell) [Trypanosoma cruzi]; 0.02 mM for miconazole (strain Tulahuen, epimastigote) [Trypanosoma cruzi]; 0.02 mM for econazole (strain Tulahuen, epimastigote) [Trypanosoma cruzi]; 0.02 mM for benznidazole (strain Tulahuen, murine 3T3 fibroblast as host cell) [Trypanosoma cruzi]; 0.03 mM for ketoconazole (strain Tulahuen, murine 3T3 fibroblast as host cell) [Trypanosoma cruzi]; 0.03 mM for voriconazole (strain Tulahuen, murine 3T3 fibroblast as host cell) [Trypanosoma cruzi]; 0.1 mM for fluconazole (strain Tulahuen, murine 3T3 fibroblast as host cell) [Trypanosoma cruzi]
Source tissue: amastigote [Trypanosoma cruzi]; epimastigote [Trypanosoma cruzi]
Names used: CYP51 [Homo sapiens, Trypanosoma brucei, Mycobacterium tuberculosis, Candida albicans, Trypanosoma cruzi]